Reaction: H2O + N-Octyl-beta-D-glucoside <-> beta-D-Glucose + Octanol (SABIO-RK)

Oryza sativa: beta-glucosidase (EC 3.2.1.21), BGLU7 (Q75I93). Source: Beta-glucosidase, exo-beta-glucanase and pyridoxine transglucosylase activities of rice BGlu1 (PMID 14692878).
  - N-Octyl-beta-D-glucoside + H2O => beta-D-Glucose + Octanol; rate law Michaelis-Menten; recombinant; pH 5, 30 °C; kcat/Km(N-Octyl-beta-D-glucoside) 1250 ± 30 M^-1 s^-1, kcat 0.78 ± 0.01 s^-1, Km(N-Octyl-beta-D-glucoside) 0.00063 ± 1e-05 M
Oryza sativa: beta-glucosidase (EC 3.2.1.21), BGLU7 (Q75I93). Source: Structural and enzymatic characterization of Os3BGlu6, a rice beta-glucosidase hydrolyzing hydrophobic glycosides and (1->3)- and (1->2)-linked disaccharides (PMID 19587102).
  - H2O + N-Octyl-beta-D-glucoside => beta-D-Glucose + Octanol
  values for wildtype BGLu6, pH 5.0, 30.0 °C: Km(N-Octyl-beta-D-glucoside) 0.0045 M, kcat(N-Octyl-beta-D-glucoside) 12.4 s^-1, kcat/Km(N-Octyl-beta-D-glucoside) 2700 M^-1 s^-1
  values for wildtype BGLu7, pH 5.0, 30.0 °C: kcat/Km(N-Octyl-beta-D-glucoside) 1250 M^-1 s^-1
Oryza sativa: beta-glucosidase (EC 3.2.1.21), BGLU6 (Q8L7J2). Source: Structural and enzymatic characterization of Os3BGlu6, a rice beta-glucosidase hydrolyzing hydrophobic glycosides and (1->3)- and (1->2)-linked disaccharides (PMID 19587102).
  - H2O + N-Octyl-beta-D-glucoside => beta-D-Glucose + Octanol; rate law Michaelis-Menten; recombinant; pH 5, 30 °C; Km(N-Octyl-beta-D-glucoside) 0.0045 ± 0.0003 M, concentration(N-Octyl-beta-D-glucoside) 0.0009 to 0.0225 M, kcat 12.4 ± 0.4 s^-1, kcat/Km(N-Octyl-beta-D-glucoside) 2700 M^-1 s^-1